Causal activity model. Organism: Homo sapiens.

1. hormone activity, enabled by APELA [direct assay: PMID 35817871]
   input: APLNR [PMID 35817871]
   occurs in: extracellular region [PMID 35817871]
   part of: G protein-coupled receptor signaling pathway (part of coronary vasculature development) [PMID 35817871]
   directly positively regulates (+) step 2 (APLNR G protein-coupled peptide receptor activity) [direct assay: PMID 22810587]
2. G protein-coupled peptide receptor activity, enabled by APLNR [direct assay: PMID 35817871]
   input: GNAI1 [PMID 35817871]
   occurs in: plasma membrane [PMID 35817871]
   part of: G protein-coupled receptor signaling pathway (part of coronary vasculature development) [PMID 35817871]
   directly positively regulates (+) step 5 (GNAI1 G protein activity) [direct assay, mutant phenotype: PMID 22810587, PMID 38428423]; step 4 (ARRB2 molecular adaptor activity) [direct assay, mutant phenotype: PMID 22810587, PMID 38428423]; step 3 (ARRB1 molecular adaptor activity) [direct assay, mutant phenotype: PMID 22810587, PMID 38428423]
3. molecular adaptor activity, enabled by ARRB1 [curator inference from journal publication: PMID 12582207]
   input: APLNR [PMID 12582207]
   occurs in: cytoplasm [PMID 16325578]
   part of: G protein-coupled receptor internalization [PMID 12582207]
4. molecular adaptor activity, enabled by ARRB2 [direct assay: PMID 35817871]
   input: APLNR [PMID 35817871]
   occurs in: cytoplasm [PMID 16325578]
   part of: G protein-coupled receptor internalization [PMID 10644702]
5. G protein activity, enabled by GNAI1 [direct assay: PMID 35817871]
   occurs in: cytoplasmic side of plasma membrane [PMID 17635935]
   part of: adenylate cyclase-inhibiting G protein-coupled receptor signaling pathway [PMID 35817871]

Gene products: APELA, APLNR, ARRB1, ARRB2, GNAI1

Model: Signaling by APELA mediated by APLNR receptor (Human)